Pathway figure: JAK-STAT3 signaling pathway in RA-associated leukemia
Paper: Leukemias in the Context of Rheumatoid Arthritis: Shared Pathways and Clinical Perspectives. Alexander Muacevic, et al. Cureus. 2025 Sep 24;17(9). PMC12553507, F1
Text mining of the figure suggests these Homo sapiens genes: STAT3, CCND2, CCND1

Caption: JAK: Janus kinase; RA: rheumatoid arthritis; STAT3: signal transducer and activator of transcription 3Upon cytokine binding (e.g., IL-6), receptor dimerization activates JAKs, which phosphorylate STAT3. The phosphorylated STAT3 (pSTAT3) forms dimers that translocate to the nucleus, promoting transcription of genes involved in cell survival, proliferation, and inflammation, including Mcl-1, Bcl-xL, c-Myc, Cyclin D1/D2, and Survivin. While this pathway is normally regulated by SOCS proteins, PIAS, and protein tyrosine phosphatases (PTPs), chronic activation, common in RA, leads to uncontrolled immune activation, resistance to apoptosis, and malignant transformation. These molecular events underscore the role of sustained STAT3 activation in driving leukemogenesis within the pro-inflammatory milieu of RA (image credits: Khaled Aldhuaina)
